Relations of Homo sapiens RPS4X in Comparative Toxicogenomics Database, through Pathway Commons
Pathway Commons computed the links between genes from records about chemicals. Many just mean that two genes share a chemical or a treatment in the cited papers.

RPS4X has its expression controlled by FGF2 [PMID 37664457].
RPS4X has its state changed by AQP7 [PMID 11972053, 32406909]; AQP9 [PMID 11972053, 19341753, 32406909]; AS3MT [PMID 28537708, 32406909]; CTSL [PMID 23968587, 32406909]; GSTO1 [PMID 16930657, 32406909]; OGA; PNP [PMID 12928150, 19248796, 32406909]; SLCO1B1 [PMID 16479312, 32406909].
RPS4X is affected by (-)-epigallocatechin 3-gallate [PMID 31195006]; 17beta-estradiol [PMID 11179685]; 2,2',4,4'-Tetrabromodiphenyl ether [PMID 31675489]; 2,3,7,8-tetrachlorodibenzodioxine [PMID 11179685]; 2,4,6-tribromophenol [PMID 31675489]; 2,4-dibromophenyl 2,4,6-tribromophenyl ether [PMID 31675489]; 3,3',5,5'-tetrabromobisphenol A [PMID 31675489]; 3,3'-diindolylmethane [PMID 11179685]; 4,4'-sulfonyldiphenol [PMID 34186270]; Bisphenol B [PMID 34186270]; CGP 52608 [PMID 28238834]; Delta(9)-tetrahydrocannabinol [PMID 18163980]; arsenite(3-) [PMID 32406909]; benzo[a]pyrene [PMID 27901495]; bisphenol A [PMID 30903817, 31601247, 34186270, 37567409]; bisphenol F [PMID 34186270]; bleomycin A5 [PMID 21040473]; chloropicrin [PMID 26352163]; cisplatin [PMID 27392435]; crocidolite asbestos [PMID 29553831]; disodium selenite [PMID 18175754]; enzyme inhibitor [PMID 23301498]; fulvestrant [PMID 31601247]; ivermectin [PMID 32959892]; lead(0) [PMID 28903495].
RPS4X is affected by potassium dichromate [PMID 11678601]; ribonucleotide; sunitinib [PMID 31533062].
RPS4X is in a complex with G3BP1; RORA.